isoprocarb
Homo sapiens, Comparative Toxicogenomics Database, MeSH C065256

Isoprocarb metabolite affects the activity of protein:
- TP53 (PMID 35435491)
